Transcription factor: KMT2D (lysine methyltransferase 2D)
Species: Homo sapiens
Database: OmniPath curated transcription factor targets

Targets, with the resources that list them (4):
- HEBP1 (heme binding protein 1): KEGG
- HOXC6 (homeobox C6): CollecTRI, TRRUST; PMID 21683083
- NFE2L2 (NFE2 like bZIP transcription factor 2): KEGG
- PTGS1 (prostaglandin-endoperoxide synthase 1): CollecTRI, TRRUST; PMID 19570036
